Pathway: AMP biosynthesis via salvage pathway
Organism: Lactococcus lactis subsp. cremoris (strain MG1363)

Class: Purine metabolism

Sub-pathway: AMP from ADP
Step 1 of 1: Adenylate kinase, gene adk (llmg_2359), UniProt A2RNN2, EC 2.7.4.3
  AMP + ATP = 2 ADP [RHEA:12973]
  Location: Cytoplasm
  Function: Catalyzes the reversible transfer of the terminal phosphate group between ATP and AMP. Plays an important role in cellular energy homeostasis and in adenine nucleotide metabolism.
  Evidence for the pathway: by sequence model

Sub-pathway: AMP from adenine
Step 1 of 1: Adenine phosphoribosyltransferase, gene apt (llmg_0607), UniProt A2RIW0, EC 2.4.2.7
  AMP + diphosphate = 5-phospho-alpha-D-ribose 1-diphosphate + adenine [RHEA:16609]
  Location: Cytoplasm
  Evidence for the pathway: by sequence model
